TPPP (Homo sapiens): relations recorded in Comparative Toxicogenomics Database
Gene-to-gene relations here were derived automatically, often by joining two papers through a shared chemical. They need not mean that one gene acts on the other.

TPPP has its expression controlled by ESR2 [PMID 20404318].
TPPP is affected by 17beta-estradiol [PMID 20404318]; 2-palmitoylglycerol [PMID 37199045]; FR900359 [PMID 37730182]; Resveratrol [PMID 23557933]; aflatoxin B1 [PMID 30157460]; benzo[a]pyrene [PMID 27901495]; bisphenol A [PMID 22576693, 25181051, 37894381]; cadmium dichloride [PMID 26472689]; doxorubicin [PMID 29803840]; irinotecan [PMID 18927307]; lead(0) [PMID 28903495]; niclosamide [PMID 36318118]; paracetamol [PMID 29067470, 33387578]; trichostatin A [PMID 28542535]; urethane [PMID 28818685]; valproic acid [PMID 17963808, 23179753, 25979313, 28001369, 29154799].